Sda antigen - related compound
KEGG glycan G00850
Also called: (Gal)2 (GlcNAc)1 (Neu5Ac)1

[Properties]
  Mass: 836.8
  Composition: (Gal)2 (GlcNAc)1 (Neu5Ac)1

[Reactions]
  UDP-N-acetyl-D-galactosamine + Sda antigen - related compound <=> UDP + Sda antigen (R07609, EC 2.4.1.165, 2.4.1.-)

[Cross-references]
  CCSD
  :
  432
  5173
  5174
  7957
  11305
  16390
  18758
  43187
  47480
  GlyTouCan:
  G88675ZE
  JCGGDB:
  JCGG-STR008333
